# GINS4
Organism: Homo sapiens

Complexes listed under this subunit:
GINS1, TOPBP1, GINS4, GINS3, GINS2 [PDB; PDB:8ok2]
GINS complex: GINS1 x2, GINS4 x2, GINS3 x2, GINS2 x2 [CORUM, Compleat, ComplexPortal, KEGG-MEDICUS, PDB, hu.MAP2; PMID 28071757, 17170760, 17467990, 12730134, 14755292, 17557111; PDB:2q9q, PDB:2eho, PDB:2e9x]